Organism: Bacillus velezensis (strain DSM 23117 / BGSC 10A6 / LMG 26770 / FZB42) (Bacillus amyloliquefaciens subsp. plantarum)

Member: Probable polyketide biosynthesis zinc-dependent hydrolase BaeB, gene baeB (RBAM_016900), UniProt A7Z4X7, EC 3.-.-.-
  Cofactors: Zn(2+)
  Location: Cytoplasm
  Function: Probably involved in some intermediate steps for the synthesis of the antibiotic polyketide bacillaene which is involved in secondary metabolism.
  Evidence for the pathway: experimental (PMID:16707694)
Member: Polyketide biosynthesis malonyl CoA-acyl carrier protein transacylase BaeC, gene baeC (RBAM_016910), UniProt A7Z4X8, EC 2.3.1.39
  holo-[ACP] + malonyl-CoA = malonyl-[ACP] + CoA [RHEA:41792]
  Location: Cytoplasm
  Function: Involved in some intermediate steps for the synthesis of the antibiotic polyketide bacillaene which is involved in secondary metabolism. It catalyzes the transfer of the malonyl-CoA group to the acyl-carrier-protein AcpK (Mal-AcpK) (By similarity).
  Evidence for the pathway: experimental (PMID:16707694)
Member: Polyketide biosynthesis acyltransferase homolog BaeD, gene baeD (RBAM_016920), UniProt A7Z4X9, EC 2.3.1.-
  Location: Cytoplasm
  Function: Probably involved in some intermediate steps for the synthesis of the antibiotic polyketide bacillaene which is involved in secondary metabolism.
  Evidence for the pathway: experimental (PMID:16707694)
Member: Polyketide biosynthesis protein BaeE, gene baeE (RBAM_016930), UniProt A7Z4Y0, EC 2.3.1.39
  holo-[ACP] + malonyl-CoA = malonyl-[ACP] + CoA [RHEA:41792]
  Location: Cytoplasm
  Evidence for the pathway: experimental (PMID:16707694)

Pathway: bacillaene biosynthesis (antibiotic biosynthesis) in Bacillus velezensis (strain DSM 23117 / BGSC 10A6 / LMG 26770 / FZB42) (Bacillus amyloliquefaciens subsp. plantarum).
